Curated chemical-gene interactions, Comparative Toxicogenomics Database
Organism: Rattus norvegicus

The compound results in increased phosphorylation of protein:
- Mapk1, Mapk3 (PMID 20564508)

The compound results in increased expression of mRNA:
- Nos2, Ptgs2 (PMID 20564508)

The compound results in decreased expression of mRNA:
- Nos3, Ptgs1 (PMID 20564508)

The compound results in increased ubiquitination of protein:
- Gja1 (PMID 23973256)

Interactions in context:
- the compound affects the localization of and results in increased phosphorylation of GJA1 protein (PMID 23973256)
- PRKCE affects the reaction [the compound results in increased phosphorylation of GJA1 protein] (PMID 23973256)
- 2-(2-amino-3-methoxyphenyl)-4H-1-benzopyran-4-one inhibits the reaction [the compound results in increased phosphorylation of MAPK1 protein] (PMID 20564508)
- Resveratrol inhibits the reaction [the compound results in increased phosphorylation of MAPK1 protein] (PMID 20564508)
- 2-(2-amino-3-methoxyphenyl)-4H-1-benzopyran-4-one inhibits the reaction [the compound results in increased phosphorylation of MAPK3 protein] (PMID 20564508)
- Resveratrol inhibits the reaction [the compound results in increased phosphorylation of MAPK3 protein] (PMID 20564508)
- 2-(2-amino-3-methoxyphenyl)-4H-1-benzopyran-4-one inhibits the reaction [the compound results in increased expression of NOS2 mRNA] (PMID 20564508)
- Resveratrol inhibits the reaction [the compound results in increased expression of NOS2 mRNA] (PMID 20564508)
- 2-(2-amino-3-methoxyphenyl)-4H-1-benzopyran-4-one inhibits the reaction [the compound results in decreased expression of NOS3 mRNA] (PMID 20564508)
- Resveratrol inhibits the reaction [the compound results in decreased expression of NOS3 mRNA] (PMID 20564508)
- 2-(2-amino-3-methoxyphenyl)-4H-1-benzopyran-4-one inhibits the reaction [the compound results in decreased expression of PTGS1 mRNA] (PMID 20564508)
- Resveratrol inhibits the reaction [the compound results in decreased expression of PTGS1 mRNA] (PMID 20564508)
- 2-(2-amino-3-methoxyphenyl)-4H-1-benzopyran-4-one inhibits the reaction [the compound results in increased expression of PTGS2 mRNA] (PMID 20564508)
- Resveratrol inhibits the reaction [the compound results in increased expression of PTGS2 mRNA] (PMID 20564508)

Effects on cell and tissue processes:
- [Glyphosate results in decreased lipid homeostasis] which results in increased abundance of the compound, in Serum (PMID 27916585)
- [Tobacco Smoke Pollution affects lipid homeostasis] which results in decreased abundance of the compound, in Serum (PMID 29545142)
- [1,2-bis(2,4,6-tribromophenoxy)ethane affects lipid metabolic process] which affects the abundance of the compound, in Serum (PMID 38969211)
- [bis(2-ethylhexyl) 2,3,4,5-tetrabromophthalate affects lipid metabolic process] which affects the abundance of the compound, in Serum (PMID 38969211)
- [bisphenol A affects lipid metabolic process] which results in increased abundance of the compound, in Liver (PMID 36597173)
- [Chlorpromazine affects lipid metabolic process] which affects the abundance of the compound, in Serum (PMID 35722787)
- cyanidin-3-O-beta-glucopyranoside inhibits the reaction [[bisphenol A affects lipid metabolic process] which results in increased abundance of the compound], in Liver (PMID 36597173)
- [daidzein affects lipid metabolic process] which results in decreased abundance of the compound, in Plasma (PMID 39954026)
- [Genistein affects lipid metabolic process] which results in decreased abundance of the compound, in Plasma (PMID 39954026)
- [Saccharin affects lipid metabolic process] which results in decreased abundance of the compound, in Plasma (PMID 35588986)
- [Plant Extracts affects metabolic process] which results in increased abundance of the compound, in Serum (PMID 34089294)
- [Sodium Fluoride affects metabolic process] which results in increased abundance of the compound, in Serum (PMID 34089294)
- [triptolide affects phospholipid metabolic process] which results in decreased abundance of the compound, in Kidney (PMID 32519852)
- [4-(N-methyl-N-nitrosamino)-1-(3-pyridyl)-1-butanone results in increased positive regulation of phospholipase A2 activity] which results in increased abundance of the compound, in Lung (PMID 24835565)
- [N'-nitrosonornicotine results in increased positive regulation of phospholipase A2 activity] which results in increased abundance of the compound, in Lung (PMID 24835565)
- [Estradiol results in increased positive regulation of phospholipid metabolic process] which results in increased abundance of the compound, in Serum (PMID 29454887)
- [Cisplatin affects regulation of metabolic process] which results in decreased abundance of the compound, in Kidney (PMID 31926187)

Compound: Lysophosphatidylcholines (MeSH D008244)
